Organism: Homo sapiens
Type: enzyme
EC: 1.1.1.44
Location: Cytoplasm
General function: Involved in oxidoreductase activity
Specific function: Catalyzes the oxidative decarboxylation of 6-phosphogluconate to ribulose 5-phosphate and CO(2), with concomitant reduction of NADP to NADPH (By similarity).
Domains: NAD_binding_2 (PF03446), 6PGD (PF00393)

Reactions
reaction R01528 (experimental data)

Pathways
Glutathione metabolism (map00480); Pentose phosphate pathway (map00030); Warburg Effect (SMP00654)

Associated metabolites
NADP; NADPH; Angiotensin II; Phenol; D-Ribulose 5-phosphate; Methotrexate (PMID 20235752, 10592235); Furosemide (PMID 20235752, 10592235); Meloxicam (PMID 20235752, 10592235); Dacarbazine (PMID 20235752, 10592235); Ritodrine (PMID 20235752, 10592235); Ketotifen (PMID 20235752, 10592235); 6-Phosphogluconic acid; Carbon dioxide; Hydrogen Ion

Gene Ontology
Biological process: pentose biosynthetic process; pentose-phosphate shunt, oxidative branch
Cellular component: cytosol
Function: binding; nucleotide binding; catalytic activity; cofactor binding; oxidoreductase activity; nadp or nadph binding; coenzyme binding; oxidoreductase activity, acting on ch-oh group of donors; oxidoreductase activity, acting on the ch-oh group of donors, nad or nadp as acceptor; phosphogluconate dehydrogenase (decarboxylating) activity
Molecular function: phosphogluconate dehydrogenase (decarboxylating) activity; NADP binding
Process: metabolic process; small molecule metabolic process; alcohol metabolic process; monosaccharide metabolic process; hexose metabolic process; glucose metabolic process; oxidation reduction; glucose catabolic process; pentose-phosphate shunt

References
PMID 15489334, PMID 19608861, PMID 8978909

Protein: 6-phosphogluconate dehydrogenase, decarboxylating (gene PGD, UniProt P52209, HMDBP01039, locus 1p36.22)